LPS lipid A biosynthesis in Campylobacter curvus (strain 525.92)

Class: Bacterial outer membrane biogenesis

Member: Bifunctional protein GlmU, gene glmU (Ccur92_08380), UniProt A7GY50, EC 2.7.7.23, 2.3.1.157
  alpha-D-glucosamine 1-phosphate + acetyl-CoA = N-acetyl-alpha-D-glucosamine 1-phosphate + CoA + H(+) [RHEA:13725]
  N-acetyl-alpha-D-glucosamine 1-phosphate + UTP + H(+) = UDP-N-acetyl-alpha-D-glucosamine + diphosphate [RHEA:13509]
  Cofactors: Mg(2+)
  Location: Cytoplasm
  Function: Catalyzes the last two sequential reactions in the de novo biosynthetic pathway for UDP-N-acetylglucosamine (UDP-GlcNAc). The C-terminal domain catalyzes the transfer of acetyl group from acetyl coenzyme A to glucosamine-1-phosphate (GlcN-1-P) to produce N-acetylglucosamine-1-phosphate (GlcNAc-1-P), which is converted into UDP-GlcNAc by the transfer of uridine 5-monophosphate (from uridine 5-triphosphate), a reaction catalyzed by the N-terminal domain.
  Evidence for the pathway: by sequence model
Member: UDP-3-O-acylglucosamine N-acyltransferase, gene lpxD (Ccur92_09210), UniProt A7GYD3, EC 2.3.1.191
  a UDP-3-O-[(3R)-3-hydroxyacyl]-alpha-D-glucosamine + a (3R)-hydroxyacyl-[ACP] = a UDP-2-N,3-O-bis[(3R)-3-hydroxyacyl]-alpha-D-glucosamine + holo-[ACP] + H(+) [RHEA:53836]
  Function: Catalyzes the N-acylation of UDP-3-O-acylglucosamine using 3-hydroxyacyl-ACP as the acyl donor. Is involved in the biosynthesis of lipid A, a phosphorylated glycolipid that anchors the lipopolysaccharide to the outer membrane of the cell.
  Evidence for the pathway: by sequence model
